Curated chemical-gene interactions, Comparative Toxicogenomics Database
Organism: Homo sapiens

The compound results in decreased expression of protein:
- BCL2, BID, XIAP (PMID 20696234)

The compound results in increased expression of protein:
- TNFRSF10B (PMID 20696234)

Interactions in context:
- 2-(2-amino-3-methoxyphenyl)-4H-1-benzopyran-4-one promotes the reaction [the compound results in increased activity of CASP3 protein] (PMID 20696234)
- the compound results in increased activity of and results in increased cleavage of CASP3 protein (PMID 20696234)
- 2-(2-amino-3-methoxyphenyl)-4H-1-benzopyran-4-one promotes the reaction [the compound results in increased activity of CASP8 protein] (PMID 20696234)
- the compound results in increased activity of and results in increased cleavage of CASP8 protein (PMID 20696234)
- 2-(2-amino-3-methoxyphenyl)-4H-1-benzopyran-4-one promotes the reaction [the compound results in increased activity of CASP9 protein] (PMID 20696234)
- the compound results in increased activity of and results in increased cleavage of CASP9 protein (PMID 20696234)

Compound: methyl 5-chloro-4,5-didehydrojasmonate (MeSH C555027)
